MNXR114817: [CysO sulfur-carrier protein]-S-L-cysteine hydrolase

Reaction: C-terminal Gly-NH-CH(2)-C(O)S-L-Cys = [Sulfur-carrier protein]-Gly-Gly-L-Cys
Not balanced or not checked.
EC numbers: 3.13.1.6 ([CysO sulfur-carrier protein]-S-L-cysteine hydrolase)

The same reaction in each source database:
- KEGG R11523: [Sulfur-carrier protein]-Gly-NH-CH2-C(O)-S-L-cysteine <=> [Sulfur-carrier protein]-Gly-Gly-L-Cys
